PIK3C3: pathway-derived functional interactions
Reactome functional interaction network. Organism: Homo sapiens.

- PIK3C3 acts on [activation] GABARAP, GABARAPL1, GABARAPL2, MAP1LC3A, MAP1LC3B, MAP1LC3C.
- PIK3C3 inhibits (-) [inhibition] SAR1B, SEC23A, SEC24A, SEC24B, SEC24C, SEC24D.
- PIK3C3 is acted on by [activation] ATG9A, RBSN.
- PIK3C3 is acted on by [catalysis] ATG101, ATG13, KRAS, NRAS, PRKAA1, PRKAA2, PRKAB1, PRKAB2, PRKAG1, PRKAG2, PRKAG3, PTK2, PTK2B, RB1CC1, ULK1.
- PIK3C3 is functionally linked, without direction, to [same complex, same reaction, shared input] B2M, HLA-A, HLA-B, HLA-C, HLA-E, HLA-F, HLA-G, HLA-H.
- PIK3C3 is functionally linked, without direction, to [same complex, shared input] AMBRA1, DYNLL1, DYNLL2, TLR9.
- PIK3C3 is functionally linked, without direction, to [same complex] ATG14, BECN1, PIK3R4, UVRAG.
- PIK3C3 is functionally linked, without direction, to [same reaction] CHMP2A, CHMP2B, CHMP3, CHMP4A, CHMP4B, CHMP4C, CHMP6, CHMP7.
- PIK3C3 is inhibited by (-) [inhibition] PTEN.